MNXR205891: reaction in the MetaNetX namespace

Reaction: Phosphatidylcholine + cholesterol = cholesterol ester + 1-octadecanoyl-sn-glycero-3-phosphocholine
Not balanced or not checked.

The same reaction in each source database:
- VMH LCAT15e: cholesterol + Phosphatidylcholine => cholesterol ester + 1-Stearoylglycerophosphocholine
